Biosynthesis of paenibactin in Paenibacillus elgii B69

Organism: Paenibacillus elgii B69 (NCBI taxon 1007103)
Biosynthetic class: NRPS, Type I
Locus: HQ668144.1
Annotation: completeness unknown, quality questionable.

Compounds
paenibactin: bioactivity: siderophore

Genes, in cluster order
paeG (AEI70240.1; 304 aa, + strand): paebacillibactin esterase. predicted role: biosynthetic, additional; domains Peptidase_S9
paeA (AEI70241.1; 261 aa, + strand): 2,3-dihydro-2,3-dihydroxybenzoate dehydrogenase. predicted role: biosynthetic; domain order PKS_KR
paeC (AEI70242.1; 422 aa, + strand): isochorismate synthase. predicted role: biosynthetic; domains EntC
paeE (AEI70243.1; 544 aa, + strand): 2,3-dihydroxybenzoate-AMP ligase. predicted role: biosynthetic, additional; domain order AMP-binding
paeB (AEI70244.1; 320 aa, + strand): isochorismatase. predicted role: biosynthetic, additional; domain order PP-binding
paeF (AEI70245.1; 2369 aa, + strand): nonribosomal peptide synthetase NRPS. predicted role: biosynthetic; domain order Condensation_Starter - AMP-binding - PCP - Condensation_LCL - AMP-binding - PCP - Thioesterase

Assembly line
Modules named Unk have no recorded position, so they may be out of order or listed twice.
Module Unk01 on paeF (NRPS type1): adenylation selecting alanine
Module Unk02 on paeF (NRPS type1): adenylation selecting threonine

References: PMID 21883794